Organism: Homo sapiens
Source: CORUM
Cell line: HEK 293 cells
Purification: pull down
Reference: PMID 15721254

Subunits (3):
- EGLN3 (egl-9 family hypoxia inducible factor 3): Prolyl hydroxylase EGLN3
- HIF1A (hypoxia inducible factor 1 subunit alpha): Hypoxia-inducible factor 1-alpha
- OS9 (OS9 endoplasmic reticulum lectin): Protein OS-9

Complex: EGLN3-HIF1A-OS9 complex
Similar to its effect on PHD2, OS-9 stimulates the binding of PHD3 to HIF-1-alpha and cooperates with PHD3 to inhibit HIF-1 transcriptional activity.
Synonyms: HIF1A-EGLN3-OS9 complex; HIF1A-PHD3-OS9 complex
Functions: response to reactive oxygen species; regulation of DNA-templated transcription; response to oxidative stress; regulation of gene expression; regulation of cellular response to hypoxia
